Regulon: TrpR regulon
Organism: Enterobacter sp. 638
Source: RegPrecise 3
Regulator type: Transcription factor
Regulation mode: repressor
Size: 11 genes in 5 operons
Method: comparative genomics reconstruction; positions are relative to the first gene's start codon
Biological process: Tryptophan biosynthesis
Effector: Tryptophan
Regulator family: TrpR
Regulator locus tag: Ent638_0554
Regulog: TrpR - Enterobacteriales

Regulated operons:
- trpE-trpD-trpC-trpB-trpA. Site: CGAACTAGTTAACTAGTACG at -186 (score 6.3). Genes: trpE (Ent638_2204): Anthranilate synthase, aminase component (EC 4.1.3.27); trpD (Ent638_2205): Anthranilate synthase, amidotransferase component (EC 4.1.3.27) / Anthranilate phosphoribosyltransferase (EC 2.4.2.18); trpC (Ent638_2206): Indole-3-glycerol phosphate synthase (EC 4.1.1.48) / Phosphoribosylanthranilate isomerase (EC 5.3.1.24); trpB (Ent638_2207): Tryptophan synthase beta chain (EC 4.2.1.20); trpA (Ent638_2208): Tryptophan synthase alpha chain (EC 4.2.1.20).
- trpR. Site: TGTACTcGTcAAagAGTACA at 3 (score 5.5). Genes: trpR (Ent638_0554): Trp operon repressor.
- mtr. Site: TGTACTCCTGTACTGGTACA at -71 (score 5.4). Genes: mtr (Ent638_3598): Tryptophan-specific transport protein.
- aroH. Site: TGTACTAATATGCTAGTACA at -159 (score 5). Genes: aroH (Ent638_1743): 2-keto-3-deoxy-D-arabino-heptulosonate-7-phosphate synthase (EC 2.5.1.54).
- aroL-yaiA-aroM. Site: CGTACTAGTTTAATGGTATT at -80 (score 5.6). Genes: aroL (Ent638_0859): Shikimate kinase III (EC 2.7.1.71); yaiA (Ent638_0860): putative cytoplasmic protein; aroM (Ent638_0861): AroM family protein.
